Pathway figure: Feedback signaling following PI3K, AKT, or dual mTORC1/2 inhibition
Paper: Navigating the Therapeutic Complexity of PI3K Pathway Inhibition in Melanoma. Lawrence N. Kwong, et al. Clin Cancer Res. ;19(19):10.1158/1078-0432.CCR-13-0142. PMC3811159, F3
Automatic matches of the figure's words to Homo sapiens gene names (unchecked): AKT2, IRS1, PIK3R4, PIK3CD, PIK3R5, AKT1, MLST8, IGF1R, PIK3CA, PIK3CB, ERBB3, ERBB4, MAPKAP1, MTOR, AKT3, PIK3CG, ERBB2, PIK3R6, RICTOR, EGFR, PIK3R3, RPTOR

Caption: Feedback signaling following PI3K, AKT, or dual mTORC1/2 inhibition. (A) The baseline status of the PI3K signaling cascade, indicating negative feedback to RTKs such as HER3 and IGF1R, via inactivation of the FOXO transcription factors by AKT. (B) PI3K, AKT, or dual mTORC1/2 inhibitor inactivate AKT, releasing the inhibition of FOXO transcription factors, leading to expression and activation of HER3, IGF1R, and other RTKs, leading to activation of PI3K and AKT activation, and potentially other pathways (i.e. RAS-RAF-MEK-ERK). This effect is delayed in vitro by 24–72 hours or more, and represents a reequilibration of the pathway over time. (C) The addition RTK inhibitors can block the compensatory signaling and induce synergy with PI3K, AKT, and/or dual mTORC1/2 inhibitors.
